Reaction: 2 H2O + Formamidopyrimidine nucleoside triphosphate <-> Diphosphate + Formate + 2,5-Diamino-6-hydroxy-4-(5'-phosphoribosylamino)-pyrimidine (SABIO-RK)

Escherichia coli: GTP cyclohydrolase II (EC 3.5.4.25), ribA (P0A7I7). Source: Biosynthesis of riboflavin. Single turnover kinetic analysis of GTP cyclohydrolase II (PMID 11553632).
  Formamidopyrimidine nucleoside triphosphate + H2O => 2,5-Diamino-6-hydroxy-4-(5'-phosphoribosylamino)-pyrimidine + Formate + Diphosphate